# Amphomycin (USAN)
KEGG drug D02927

[Properties]
  Formula: C58H91N13O20
  Exact mass: 1289.6503
  Mol weight: 1290.42

[Efficacy]
  Antibacterial

[Targets]
  dolichol-phosphate mannosyltransferase

[Pathways of the targets]
  N-Glycan biosynthesis (ko00510)

[Class]
  Antibacterial
  DG01579  Polypeptide antibiotic

[Classification]
  Drug groups > Antibacterial > DG01579  Polypeptide antibiotic
  Antimicrobials > Antibacterials > Cell membrane function inhibitor > Polypeptide

[Comment]
  Polypeptide

[Cross-references]
  CAS: 1402-82-0
  PubChem: 17397084
  NIKKAJI: J300.880K
